Esmirtazapine H1-Antihistamine Immune Response Action Pathway (SMP0175136)

Organism: Homo sapiens
Category: Metabolite Pathway / Drug Action

Summary
Esmirtazapine is an H1-antihistamine. H1-antihistamines interfere with the agonist action of histamine at the H1 receptor and are administered to attenuate inflammatory process in order to treat conditions such as allergic rhinitis, allergic conjunctivitis, and urticaria. H1-antihistamines act on H1 receptors in T-cells to inhibit the immune response, in blood vessels to constrict dilated blood vessels, and in smooth muscles of lungs and intestines to relax those muscles. H1-antihistamines interfere with the agonist action of histamine at the H1 receptor and are administered to attenuate inflammatory process in order to treat conditions such as allergic rhinitis, allergic conjunctivitis, and urticaria. Reducing the activity of the NF-κB immune response transcription factor through the phospholipase C and the phosphatidylinositol (PIP2) signalling pathways also decreases antigen presentation and the expression of pro-inflammatory cytokines, cell adhesion molecules, and chemotactic factors. Furthermore, lowering calcium ion concentration leads to increased mast cell stability which reduces further histamine release. First-generation antihistamines readily cross the blood-brain barrier and cause sedation and other adverse central nervous system (CNS) effects (e.g. nervousness and insomnia). Second-generation antihistamines are more selective for H1-receptors of the peripheral nervous system (PNS) and do not cross the blood-brain barrier. Consequently, these newer drugs elicit fewer adverse drug reactions.

Proteins
Nuclear factor NF-kappa-B p105 subunit (NFKB1, P19838); Inositol 1,4,5-trisphosphate receptor type 1 (ITPR1, Q14643); Protein kinase C alpha type (PRKCA, P17252); Voltage-dependent P/Q-type calcium channel subunit alpha-1A (CACNA1A, O00555); Voltage-dependent L-type calcium channel subunit beta-1 (CACNB1, Q02641); Voltage-dependent calcium channel subunit alpha-2/delta-2 (CACNA2D2, Q9NY47); Histamine H1 receptor (HRH1, P35367); Phospholipase

Genes in the diagram
PRKCB, GNAQ, PLCB1

Compounds and other labels in the diagram
Antigen; Calcium; diacylglycerol; Histamine; Inhibition; Inositol 1,4,5-trisphosphate; Phosphatidylinositol 4,5-bisphosphate; Protein

References
PMID 22035879, PMID 7913608, PMID 2174351, PMID 31869110, PMID 11118617, PMID 10760467, PMID 9628581, PMID 7945203, PMID 7852357, PMID 7500840, PMID 11176968, PMID 10049321, PMID 8898206, PMID 1385409, PMID 1309651, PMID 7916667, PMID 9880589, PMID 10766861, PMID 10762351